# Technetium (99mTc) pyrophosphate
KEGG drug group DG01191

## Members
  D06045  Technetium Tc 99m pyrophosphate (USP)  <US>
  D08765  Sodium pyrophosphate and technetium (99mTc) pyrophosphate  <JP>

## Comment
  ATC code: V09BA03
